Relations of Homo sapiens ATP1B3 in HumanCyc, through Pathway Commons
Pathway Commons derived these pairs by rule from the database's reactions. Any PMIDs belong to those reactions, and may not test the pair.

ATP1B3 catalyses a step that follows the step catalysed by HCN1 [PMID 2430951, 2477373, 2559024, 2838329, 8798450, 8918259 and 64 more]; HCN2 [PMID 2430951, 2477373, 2559024, 2838329, 8798450, 8918259 and 64 more]; HCN3 [PMID 2430951, 2477373, 2559024, 2838329, 8798450, 8918259 and 64 more]; HCN4 [PMID 2430951, 2477373, 2559024, 2838329, 8798450, 8918259 and 64 more]; KCNA7 [PMID 2430951, 2477373, 2559024, 2838329, 8798450, 8918259 and 64 more]; KCNAB2 [PMID 2430951, 2477373, 2559024, 2838329, 8798450, 8918259 and 64 more]; KCND1 [PMID 2430951, 2477373, 2559024, 2838329, 8798450, 8918259 and 64 more]; KCNH2 [PMID 2430951, 2477373, 2559024, 2838329, 8798450, 8918259 and 64 more]; KCNH4 [PMID 2430951, 2477373, 2559024, 2838329, 8798450, 8918259 and 64 more]; KCNK10 [PMID 2430951, 2477373, 2559024, 2838329, 8798450, 8918259 and 64 more]; KCNK16 [PMID 2430951, 2477373, 2559024, 2838329, 8798450, 8918259 and 64 more]; KCNK2 [PMID 2430951, 2477373, 2559024, 2838329, 8798450, 8918259 and 64 more]; KCNK6 [PMID 2430951, 2477373, 2559024, 2838329, 8798450, 8918259 and 64 more]; KCNN2 [PMID 2430951, 2477373, 2559024, 2838329, 8798450, 8918259 and 64 more]; KCNN4 [PMID 2430951, 2477373, 2559024, 2838329, 8798450, 8918259 and 64 more]; KCNQ1 [PMID 2430951, 2477373, 2559024, 2838329, 8798450, 8918259 and 64 more]; KCNQ2 [PMID 2430951, 2477373, 2559024, 2838329, 8798450, 8918259 and 64 more]; MFSD4B [PMID 1415574, 2430951, 2477373, 2559024, 2838329, 8798450 and 14 more]; NALCN [PMID 1309946, 1325650, 2430951, 2477373, 2559024, 2838329 and 51 more]; SCLT1; SCN10A [PMID 1309946, 1325650, 2430951, 2477373, 2559024, 2838329 and 51 more]; SCN11A [PMID 1309946, 1325650, 2430951, 2477373, 2559024, 2838329 and 51 more]; SCN1A [PMID 1309946, 1325650, 2430951, 2477373, 2559024, 2838329 and 51 more]; SCN1B [PMID 1309946, 1325650, 2430951, 2477373, 2559024, 2838329 and 51 more]; SCN2A [PMID 1309946, 1325650, 2430951, 2477373, 2559024, 2838329 and 51 more].
ATP1B3 catalyses a step that follows the step catalysed by SCN2B [PMID 1309946, 1325650, 2430951, 2477373, 2559024, 2838329 and 51 more]; SCN3A [PMID 1309946, 1325650, 2430951, 2477373, 2559024, 2838329 and 51 more]; SCN3B [PMID 1309946, 1325650, 2430951, 2477373, 2559024, 2838329 and 51 more]; SCN4A [PMID 1309946, 1325650, 2430951, 2477373, 2559024, 2838329 and 51 more]; SCN4B [PMID 1309946, 1325650, 2430951, 2477373, 2559024, 2838329 and 51 more]; SCN5A [PMID 1309946, 1325650, 2430951, 2477373, 2559024, 2838329 and 51 more]; SCN7A [PMID 1309946, 1325650, 2430951, 2477373, 2559024, 2838329 and 51 more]; SCN9A [PMID 1309946, 1325650, 2430951, 2477373, 2559024, 2838329 and 51 more]; SCNN1A [PMID 1309946, 1325650, 2430951, 2477373, 2559024, 2838329 and 51 more]; SCNN1B [PMID 1309946, 1325650, 2430951, 2477373, 2559024, 2838329 and 51 more]; SCNN1D [PMID 1309946, 1325650, 2430951, 2477373, 2559024, 2838329 and 51 more]; SCNN1G [PMID 1309946, 1325650, 2430951, 2477373, 2559024, 2838329 and 51 more]; SLC10A1 [PMID 2430951, 2477373, 2559024, 2838329, 8132774, 8798450 and 11 more]; SLC17A1 [PMID 2078500, 2430951, 2477373, 2559024, 2838329, 8288239 and 26 more]; SLC17A2 [PMID 8815811, 8833915, 9159180, 10456317, 12750889, 12759754 and 1 more]; SLC17A3 [PMID 8815811, 8833915, 9159180, 10456317, 12750889, 12759754 and 1 more]; SLC1A1 [PMID 2430951, 2477373, 2559024, 2838329, 7521911, 7791878 and 19 more]; SLC1A2 [PMID 2430951, 2477373, 2559024, 2838329, 7521911, 7791878 and 18 more]; SLC1A3 [PMID 2430951, 2477373, 2559024, 2838329, 7521911, 7791878 and 14 more]; SLC1A4 [PMID 8833915, 9159180, 10456317, 11824937, 14502423, 14530974]; SLC1A5 [PMID 8702519, 8833915, 9159180, 10456317, 14530974]; SLC1A6 [PMID 2430951, 2477373, 2559024, 2838329, 7521911, 7791878 and 18 more]; SLC20A1 [PMID 2078500, 2430951, 2477373, 2559024, 2838329, 8041748 and 28 more]; SLC20A2 [PMID 2078500, 2430951, 2477373, 2559024, 2838329, 8288239 and 21 more]; SLC23A1 [PMID 2430951, 2477373, 2559024, 2838329, 8798450, 8833915 and 18 more].
ATP1B3 catalyses a step that follows the step catalysed by SLC23A2 [PMID 2430951, 2477373, 2559024, 2838329, 8798450, 8918259 and 11 more]; SLC24A1 [PMID 2430951, 2477373, 2559024, 2838329, 8798450, 8918259 and 14 more]; SLC28A2 [PMID 2430951, 2477373, 2559024, 2838329, 8798450, 8833915 and 21 more]; SLC34A1 [PMID 2078500, 2430951, 2477373, 2559024, 2838329, 8288239 and 19 more]; SLC34A2 [PMID 2078500, 2430951, 2477373, 2559024, 2838329, 8288239 and 29 more]; SLC34A3 [PMID 2078500, 2430951, 2477373, 2559024, 2838329, 8288239 and 26 more]; SLC38A1 [PMID 1348489, 1376926, 2430951, 2477373, 2559024, 2838329 and 25 more]; SLC38A2 [PMID 1348489, 2430951, 2477373, 2559024, 2838329, 7534987 and 25 more]; SLC38A5 [PMID 2430951, 2477373, 2559024, 2838329, 8798450, 8833915 and 14 more]; SLC44A1; SLC4A10 [PMID 2430951, 2477373, 2559024, 2838329, 8798450, 8833915 and 13 more]; SLC4A11; SLC4A5 [PMID 11788353]; SLC4A8 [PMID 2430951, 2477373, 2559024, 2838329, 8798450, 8833915 and 14 more]; SLC5A1 [PMID 1372904, 1415574, 2430951, 2477373, 2490366, 2559024 and 35 more]; SLC5A10 [PMID 1372904, 1415574, 2430951, 2477373, 2559024, 2838329 and 20 more]; SLC5A11 [PMID 1372904, 2430951, 2477373, 2559024, 2838329, 7537337 and 19 more]; SLC5A2 [PMID 1372904, 1415574, 2430951, 2477373, 2559024, 2838329 and 24 more]; SLC5A3 [PMID 1372904, 1415574, 2430951, 2477373, 2490366, 2559024 and 30 more]; SLC5A4 [PMID 1415574, 2430951, 2477373, 2559024, 2838329, 8798450 and 14 more]; SLC5A5 [PMID 1372904, 2430951, 2477373, 2490366, 2559024, 2838329 and 25 more]; SLC5A7 [PMID 2430951, 2477373, 2559024, 2838329, 8798450, 8833915 and 13 more]; SLC5A9 [PMID 1372904, 1415574, 2430951, 2477373, 2559024, 2838329 and 24 more]; SLC6A1 [PMID 2387399, 2430951, 2477373, 2559024, 2838329, 7874447 and 15 more]; SLC6A11 [PMID 2387399, 2430951, 2477373, 2559024, 2838329, 7874447 and 17 more].
ATP1B3 catalyses a step that follows the step catalysed by SLC6A12 [PMID 2430951, 2477373, 2559024, 2838329, 7589472, 7945388 and 15 more]; SLC6A13 [PMID 2387399, 2430951, 2477373, 2559024, 2838329, 7874447 and 15 more]; SLC6A18 [PMID 19478081]; SLC6A2 [PMID 2008212, 2430951, 2477373, 2559024, 2838329, 8798450 and 13 more]; SLC6A3 [PMID 2430951, 2477373, 2559024, 2838329, 8798450, 8833915 and 12 more]; SLC6A4 [PMID 2430951, 2477373, 2559024, 2838329, 7681602, 8798450 and 14 more]; SLC6A5 [PMID 2430951, 2477373, 2559024, 2838329, 8183239, 8798450 and 14 more]; SLC6A6 [PMID 1324004, 2206910, 2430951, 2477373, 2559024, 2838329 and 18 more]; SLC6A7 [PMID 2430951, 2477373, 2559024, 2838329, 7651355, 7945388 and 14 more]; SLC6A8 [PMID 2430951, 2477373, 2559024, 2838329, 7945388, 7953292 and 14 more]; SLC6A9 [PMID 2430951, 2477373, 2559024, 2838329, 8183239, 8798450 and 10 more]; SLC8A3 [PMID 1374913, 2430951, 2477373, 2559024, 2838329, 8021246 and 12 more]; SLC9A1 [PMID 2430951, 2477373, 2536298, 2559024, 2581505, 2838329 and 20 more]; SLC9A2 [PMID 2430951, 2477373, 2536298, 2559024, 2581505, 2838329 and 20 more]; SLC9A3 [PMID 2430951, 2477373, 2536298, 2559024, 2581505, 2838329 and 20 more]; SLC9A4 [PMID 2430951, 2477373, 2536298, 2559024, 2581505, 2838329 and 20 more]; SLC9A5 [PMID 2430951, 2477373, 2536298, 2559024, 2838329, 7631746 and 12 more]; SLC9A6; SLC9A7 [PMID 8833915, 9159180, 10456317, 11279194, 15522866]; SLC9A8 [PMID 8833915, 9159180, 10456317, 11279194, 15522866]; SLC9A9; SLC9C1; SLC9C2 [PMID 2430951, 2477373, 2536298, 2559024, 2838329, 7631746 and 12 more].
ATP1B3 catalyses a step that precedes the step catalysed by HCN1 [PMID 2430951, 2477373, 2559024, 2838329, 8798450, 8918259 and 64 more]; HCN2 [PMID 2430951, 2477373, 2559024, 2838329, 8798450, 8918259 and 64 more]; HCN3 [PMID 2430951, 2477373, 2559024, 2838329, 8798450, 8918259 and 64 more]; HCN4 [PMID 2430951, 2477373, 2559024, 2838329, 8798450, 8918259 and 64 more]; KCNA7 [PMID 2430951, 2477373, 2559024, 2838329, 8798450, 8918259 and 64 more]; KCNAB2 [PMID 2430951, 2477373, 2559024, 2838329, 8798450, 8918259 and 64 more]; KCND1 [PMID 2430951, 2477373, 2559024, 2838329, 8798450, 8918259 and 64 more]; KCNH2 [PMID 2430951, 2477373, 2559024, 2838329, 8798450, 8918259 and 64 more]; KCNH4 [PMID 2430951, 2477373, 2559024, 2838329, 8798450, 8918259 and 64 more]; KCNK10 [PMID 2430951, 2477373, 2559024, 2838329, 8798450, 8918259 and 64 more]; KCNK16 [PMID 2430951, 2477373, 2559024, 2838329, 8798450, 8918259 and 64 more]; KCNK2 [PMID 2430951, 2477373, 2559024, 2838329, 8798450, 8918259 and 64 more]; KCNK6 [PMID 2430951, 2477373, 2559024, 2838329, 8798450, 8918259 and 64 more]; KCNN2 [PMID 2430951, 2477373, 2559024, 2838329, 8798450, 8918259 and 64 more]; KCNN4 [PMID 2430951, 2477373, 2559024, 2838329, 8798450, 8918259 and 64 more]; KCNQ1 [PMID 2430951, 2477373, 2559024, 2838329, 8798450, 8918259 and 64 more]; KCNQ2 [PMID 2430951, 2477373, 2559024, 2838329, 8798450, 8918259 and 64 more]; MFSD4B [PMID 1415574, 2430951, 2477373, 2559024, 2838329, 8798450 and 14 more]; NALCN [PMID 1309946, 1325650, 2430951, 2477373, 2559024, 2838329 and 51 more]; SCLT1; SCN10A [PMID 1309946, 1325650, 2430951, 2477373, 2559024, 2838329 and 51 more]; SCN11A [PMID 1309946, 1325650, 2430951, 2477373, 2559024, 2838329 and 51 more]; SCN1A [PMID 1309946, 1325650, 2430951, 2477373, 2559024, 2838329 and 51 more]; SCN1B [PMID 1309946, 1325650, 2430951, 2477373, 2559024, 2838329 and 51 more]; SCN2A [PMID 1309946, 1325650, 2430951, 2477373, 2559024, 2838329 and 51 more].
ATP1B3 catalyses a step that precedes the step catalysed by SCN2B [PMID 1309946, 1325650, 2430951, 2477373, 2559024, 2838329 and 51 more]; SCN3A [PMID 1309946, 1325650, 2430951, 2477373, 2559024, 2838329 and 51 more]; SCN3B [PMID 1309946, 1325650, 2430951, 2477373, 2559024, 2838329 and 51 more]; SCN4A [PMID 1309946, 1325650, 2430951, 2477373, 2559024, 2838329 and 51 more]; SCN4B [PMID 1309946, 1325650, 2430951, 2477373, 2559024, 2838329 and 51 more]; SCN5A [PMID 1309946, 1325650, 2430951, 2477373, 2559024, 2838329 and 51 more]; SCN7A [PMID 1309946, 1325650, 2430951, 2477373, 2559024, 2838329 and 51 more]; SCN9A [PMID 1309946, 1325650, 2430951, 2477373, 2559024, 2838329 and 51 more]; SCNN1A [PMID 1309946, 1325650, 2430951, 2477373, 2559024, 2838329 and 51 more]; SCNN1B [PMID 1309946, 1325650, 2430951, 2477373, 2559024, 2838329 and 51 more]; SCNN1D [PMID 1309946, 1325650, 2430951, 2477373, 2559024, 2838329 and 51 more]; SCNN1G [PMID 1309946, 1325650, 2430951, 2477373, 2559024, 2838329 and 51 more]; SLC10A1 [PMID 2430951, 2477373, 2559024, 2838329, 8132774, 8798450 and 11 more]; SLC17A1 [PMID 2078500, 2430951, 2477373, 2559024, 2838329, 8288239 and 26 more]; SLC17A2 [PMID 8815811, 8833915, 9159180, 10456317, 12750889, 12759754 and 1 more]; SLC17A3 [PMID 8815811, 8833915, 9159180, 10456317, 12750889, 12759754 and 1 more]; SLC1A1 [PMID 2430951, 2477373, 2559024, 2838329, 7521911, 7791878 and 22 more]; SLC1A2 [PMID 2430951, 2477373, 2559024, 2838329, 7521911, 7791878 and 18 more]; SLC1A3 [PMID 2430951, 2477373, 2559024, 2838329, 7521911, 7791878 and 15 more]; SLC1A4 [PMID 8833915, 9159180, 10456317, 11824937, 14502423, 14530974]; SLC1A5 [PMID 8702519, 8833915, 9159180, 10456317, 14530974]; SLC1A6 [PMID 2430951, 2477373, 2559024, 2838329, 7521911, 7791878 and 18 more]; SLC20A1 [PMID 2078500, 2430951, 2477373, 2559024, 2838329, 8041748 and 28 more]; SLC20A2 [PMID 2078500, 2430951, 2477373, 2559024, 2838329, 8288239 and 23 more]; SLC23A1 [PMID 2430951, 2477373, 2559024, 2838329, 8798450, 8833915 and 18 more].
ATP1B3 catalyses a step that precedes the step catalysed by SLC23A2 [PMID 2430951, 2477373, 2559024, 2838329, 8798450, 8918259 and 11 more]; SLC24A1 [PMID 2430951, 2477373, 2559024, 2838329, 8798450, 8918259 and 14 more]; SLC28A2 [PMID 2430951, 2477373, 2559024, 2838329, 8798450, 8833915 and 21 more]; SLC34A1 [PMID 2078500, 2430951, 2477373, 2559024, 2838329, 8288239 and 19 more]; SLC34A2 [PMID 2078500, 2430951, 2477373, 2559024, 2838329, 8288239 and 32 more]; SLC34A3 [PMID 2078500, 2430951, 2477373, 2559024, 2838329, 8288239 and 28 more]; SLC38A1 [PMID 1348489, 1376926, 2430951, 2477373, 2559024, 2838329 and 25 more]; SLC38A2 [PMID 1348489, 2430951, 2477373, 2559024, 2838329, 7534987 and 25 more]; SLC38A5 [PMID 2430951, 2477373, 2559024, 2838329, 8798450, 8833915 and 14 more]; SLC44A1; SLC4A10 [PMID 2430951, 2477373, 2559024, 2838329, 8798450, 8833915 and 13 more]; SLC4A11; SLC4A5 [PMID 11788353]; SLC4A8 [PMID 2430951, 2477373, 2559024, 2838329, 8798450, 8833915 and 14 more]; SLC5A1 [PMID 1372904, 1415574, 2430951, 2477373, 2490366, 2559024 and 37 more]; SLC5A10 [PMID 1372904, 1415574, 2430951, 2477373, 2559024, 2838329 and 20 more]; SLC5A11 [PMID 1372904, 2430951, 2477373, 2559024, 2838329, 7537337 and 19 more]; SLC5A2 [PMID 1372904, 1415574, 2430951, 2477373, 2559024, 2838329 and 25 more]; SLC5A3 [PMID 1372904, 1415574, 2430951, 2477373, 2490366, 2559024 and 30 more]; SLC5A4 [PMID 1415574, 2430951, 2477373, 2559024, 2838329, 8798450 and 14 more]; SLC5A5 [PMID 1372904, 2430951, 2477373, 2490366, 2559024, 2838329 and 28 more]; SLC5A7 [PMID 2430951, 2477373, 2559024, 2838329, 8798450, 8833915 and 14 more]; SLC5A9 [PMID 1372904, 1415574, 2430951, 2477373, 2559024, 2838329 and 24 more]; SLC6A1 [PMID 2387399, 2430951, 2477373, 2559024, 2838329, 7874447 and 15 more]; SLC6A11 [PMID 2387399, 2430951, 2477373, 2559024, 2838329, 7874447 and 17 more].
ATP1B3 catalyses a step that precedes the step catalysed by SLC6A12 [PMID 2430951, 2477373, 2559024, 2838329, 7589472, 7945388 and 15 more]; SLC6A13 [PMID 2387399, 2430951, 2477373, 2559024, 2838329, 7874447 and 15 more]; SLC6A18 [PMID 19478081]; SLC6A2 [PMID 2008212, 2430951, 2477373, 2559024, 2838329, 8798450 and 14 more]; SLC6A3 [PMID 2430951, 2477373, 2559024, 2838329, 8798450, 8833915 and 14 more]; SLC6A4 [PMID 2430951, 2477373, 2559024, 2838329, 7681602, 8798450 and 14 more]; SLC6A5 [PMID 2430951, 2477373, 2559024, 2838329, 8183239, 8798450 and 15 more]; SLC6A6 [PMID 1324004, 2206910, 2430951, 2477373, 2559024, 2838329 and 18 more]; SLC6A7 [PMID 2430951, 2477373, 2559024, 2838329, 7651355, 7945388 and 14 more]; SLC6A8 [PMID 2430951, 2477373, 2559024, 2838329, 7945388, 7953292 and 14 more]; SLC6A9 [PMID 2430951, 2477373, 2559024, 2838329, 8183239, 8798450 and 10 more]; SLC8A3 [PMID 1374913, 2430951, 2477373, 2559024, 2838329, 8021246 and 12 more]; SLC9A1 [PMID 2430951, 2477373, 2536298, 2559024, 2581505, 2838329 and 20 more]; SLC9A2 [PMID 2430951, 2477373, 2536298, 2559024, 2581505, 2838329 and 20 more]; SLC9A3 [PMID 2430951, 2477373, 2536298, 2559024, 2581505, 2838329 and 20 more]; SLC9A4 [PMID 2430951, 2477373, 2536298, 2559024, 2581505, 2838329 and 20 more]; SLC9A5 [PMID 2430951, 2477373, 2536298, 2559024, 2838329, 7631746 and 12 more]; SLC9A6; SLC9A7 [PMID 8833915, 9159180, 10456317, 11279194, 15522866]; SLC9A8 [PMID 8833915, 9159180, 10456317, 11279194, 15522866]; SLC9A9; SLC9C1 [PMID 2430951, 2477373, 2559024, 2838329, 8798450, 8918259 and 8 more]; SLC9C2 [PMID 2430951, 2477373, 2536298, 2559024, 2838329, 7631746 and 12 more].
ATP1B3 controls transport of the chemical potassium(1+) [PMID 2430951, 2477373, 2559024, 2838329, 8798450, 8833915 and 10 more]; sodium(1+) [PMID 2430951, 2477373, 2559024, 2838329, 8798450, 8918259 and 7 more].